# Other;SLC;SLC3
Organism: Homo sapiens
Source: Surfaceome, subclasses

Members (2):
- SLC3A1, SLC3A2